Relations of Homo sapiens KCNJ6 in Comparative Toxicogenomics Database, through Pathway Commons
This database curates links between chemicals and genes. Its gene-to-gene pairs are inferred by rule, often only because both genes are linked to the same chemical, so the cited papers may not show a direct effect.

KCNJ6 has its state changed by GRM8.
KCNJ6 is affected by (+)-catechin [PMID 24763279]; 2,3,7,8-tetrachlorodibenzodioxine [PMID 11489354]; 4,4'-sulfonyldiphenol [PMID 31601247]; Copper [PMID 20971185]; aflatoxin B1 [PMID 27153756]; benzo[a]pyrene [PMID 27901495, 30157460]; bisphenol A [PMID 31601247]; butanal [PMID 26079696]; cisplatin [PMID 27392435]; cocaine [PMID 12629581]; fulvestrant [PMID 31601247]; lead(0) [PMID 19921347]; methylmercury chloride [PMID 23203475]; valproic acid [PMID 25979313].
KCNJ6 is in a complex with KCNJ3.